MNXR103911: RE3446

Reaction: diphosphate + 10,11-dihydro-LTB4-CoA + H(+) + AMP = 6,7-dihydro-12-epi-LTB4 + ATP + CoA
Mass and charge balanced.
Compounds:
- diphosphate (MNXM11; chebi:33019), HO7P2, charge -3, SMILES [H]OP(=O)([O-])OP(=O)([O-])[O-]
- 10,11-dihydro-LTB4-CoA (MNXM162793; biggM:CE5969), C41H64N7O19P3S, charge -4, SMILES CCCCC/C=C\C[C@@H](O)CC/C=C/C=C\[C@@H](O)CCCC(=O)SCCNC(=O)CCNC(=O)C(O)C(C)(C)COP(=O)([O-])OP(=O)([O-])OCC1O[C@H](N2C=NC3=C2N=CN=C3N)C(O)C1OP(=O)([O-])[O-]
- H(+) (MNXM1; mnx:PROTON), H, charge 1, SMILES [H+]
- AMP (MNXM728294; chebi:456215), C10H12N5O7P, charge -2, SMILES NC1=NC=NC2=C1N=CN2[C@@H]1O[C@H](COP(=O)([O-])[O-])[C@@H](O)[C@H]1O
- 6,7-dihydro-12-epi-LTB4 (MNXM38446; chebi:187440), C20H34O4, charge 0, SMILES CCCCC/C=C\C[C@@H](O)/C=C/C=C/CC[C@H](O)CCCC(=O)O
- ATP (MNXM3; chebi:30616), C10H12N5O13P3, charge -4, SMILES NC1=NC=NC2=C1N=CN2[C@@H]1O[C@H](COP(=O)([O-])OP(=O)([O-])OP(=O)([O-])[O-])[C@@H](O)[C@H]1O
- CoA (MNXM727276; chebi:57287), C21H32N7O16P3S, charge -4, SMILES CC(C)(COP(=O)([O-])OP(=O)([O-])OC[C@H]1O[C@@H](N2C=NC3=C2N=CN=C3N)[C@H](O)[C@@H]1OP(=O)([O-])[O-])[C@@H](O)C(=O)NCCC(=O)NCCS

The same reaction in each source database:
- BiGG RE3446M (RE3446): AMP C10H12N5O7P + Diphosphate + 10,11-dihydro-LTB4-CoA = ATP C10H12N5O13P3 + Coenzyme A + 10,11-dihydro-12-epi-leukotriene B4
- BiGG RE3446R (RE3446): AMP C10H12N5O7P + Diphosphate + 10,11-dihydro-LTB4-CoA = Coenzyme A + ATP C10H12N5O13P3 + 10,11-dihydro-12-epi-leukotriene B4
- BiGG RE3446X (RE3446): AMP C10H12N5O7P + Diphosphate + 10,11-dihydro-LTB4-CoA = ATP C10H12N5O13P3 + Coenzyme A + 10,11-dihydro-12-epi-leukotriene B4
